Signaling in Macrophage Activation (SBML model, repository sybila/biodivine-boolean-models) (part 2 of 4)

Publication: PMID 18433497

BACKGROUND: The complex yet flexible cellular response to pathogens is orchestrated by the interaction of multiple signalling and metabolic pathways. The molecular regulation of this response has been studied in great detail but comprehensive and unambiguous diagrams describing these events are generally unavailable. Four key signalling cascades triggered early-on in the innate immune response are the toll-like receptor, interferon, NF-kappaB and apoptotic pathways, which co-operate to defend cells against a given pathogen. However, these pathways are commonly viewed as separate entities rather than an integrated network of molecular interactions. RESULTS: Here we describe the construction of a logically represented pathway diagram which attempts to integrate these four pathways central to innate immunity using a modified version of the Edinburgh Pathway Notation. The pathway map is available in a number of electronic formats and editing is supported by yEd graph editor software. CONCLUSION: The map presents a powerful visual aid for interpreting the available pathway interaction knowledge and underscores the valuable contribution well constructed pathway diagrams make to communicating large amounts of molecular interaction data. Furthermore, we discuss issues with the limitations and scalability of pathways presented in this fashion, explore options for automated layout of large pathway networks and demonstrate how such maps can aid the interpretation of functional studies.

- BIRC4gene [cytosol]: symbol S_120; initial 0; levels 0-1. Uniprot ID: P98170
- LMNA [cytosol]: symbol S_121; initial 0; levels 0-1. Uniprot ID: P02545
- IRF3_IRF5nucleus [cytosol]: symbol S_122; initial 0; levels 0-1. Uniprot ID: Q14653 Uniprot ID: Q13568
- PTP [cytosol]: symbol S_123; initial 0; levels 0-1. Uniprot ID: P03269
- MAP3K7IP2 [cytosol]: symbol S_124; initial 0; levels 0-1. Uniprot ID: Q9NYJ8
- TLR7 [cytosol]: symbol S_125; initial 0; levels 0-1. Uniprot ID: Q9NYK1
- Viral_Bacterial_CpG [cytosol]: symbol S_126; initial 0; levels 0-1
- HIST2H4gene [cytosol]: symbol S_127; initial 0; levels 0-1. Uniprot ID: P62805
- IRF5_IRF5cytoplasm [cytosol]: symbol S_128; initial 0; levels 0-1. Uniprot ID: Q13568
- TIRAP [cytosol]: symbol S_129; initial 0; levels 0-1. Uniprot ID: P58753
- TLR9_TLR9 [cytosol]: symbol S_130; initial 0; levels 0-1
- TICAM2 [cytosol]: symbol S_131; initial 0; levels 0-1. Uniprot ID: Q86XR7
- IRF9 [cytosol]: symbol S_132; initial 0; levels 0-1. Uniport ID: Q00978
- PRKCZ [cytosol]: symbol S_134; initial 0; levels 0-1. Uniprot ID: Q05513
- RIPK1gene [cytosol]: symbol S_135; initial 0; levels 0-1. Uniport ID: Q13546
- CYBBgene [cytosol]: symbol S_136; initial 0; levels 0-1. Uniprot ID: P04839
- SP100gene [cytosol]: symbol S_137; initial 0; levels 0-1. Uniprot ID: P23497
- IRAK2 [cytosol]: symbol S_138; initial 0; levels 0-1. Interleukin-1 receptor-associated kinase 2 [Homo sapiens (human)] Uniprot ID: O43187
- Triacyl_Lipopeptides [cytosol]: symbol S_139; initial 0; levels 0-1
- IRF5 [cytosol]: symbol S_140; initial 0; levels 0-1. Uniprot ID: Q13568
- CASP7nucleus [cytosol]: symbol S_142; initial 0; levels 0-1
- FAS [cytosol]: symbol S_143; initial 0; levels 0-1. Fas (TNF receptor superfamily, member 6) Uniprot ID: P25445
- IKBKE_TBK1 [cytosol]: symbol S_144; initial 0; levels 0-1. Uniprot ID: Q14164 Uniprot ID: Q9UHD2
- TNFRSF17 [cytosol]: symbol S_146; initial 0; levels 0-1. Uniprot ID: Q02223
- BCL3_NFKB2p52_NFKB2p52 [cytosol]: symbol S_147; initial 0; levels 0-1. Uniprot ID: P20749 Uniprot ID: 00653
- CBP [cytosol]: symbol S_148; initial 0; levels 0-1. membrane-anchored scaffold protein for Csk
- OAS1gene [cytosol]: symbol S_149; initial 0; levels 0-1. Uniprot ID: P00973
- IFNA_IFNA [cytosol]: symbol S_150; initial 0; levels 0-1
- NFKB2p52_RELBnucleus [cytosol]: symbol S_152; initial 0; levels 0-1. Uniprot ID: Q00653 Uniprot ID: Q01201
- NFKB2p100 [cytosol]: symbol S_153; initial 0; levels 0-1. Uniprot ID: Q00653
- ATF2 [cytosol]: symbol S_154; initial 0; levels 0-1. Activating transcription factor 2 [Homo sapiens(human)]
- IDFFA [cytosol]: symbol S_156; initial 0; levels 0-1
- dsRNA [cytosol]: symbol S_157; initial 0; levels 0-1
- BCL2A1 [cytosol]: symbol S_158; initial 0; levels 0-1. Uniprot ID: Q16548
- DIABLOmitochondria [cytosol]: symbol S_159; initial 0; levels 0-1
- BID [cytosol]: symbol S_160; initial 0; levels 0-1. BH3 interacting domain death agonist [Homo sapiens (human)] UniProt Accession ID: P55957
- TLR5_MYD88_IRAK1_IRAK4 [cytosol]: symbol S_161; initial 0; levels 0-1. Uniprot ID: O60602 Uniprot ID: Q99836 Uniprot ID: O43187 Uniprot ID: P51617 Uniprot ID: Q9NWZ3
- TLR9_MYD88_TRAF6_IRF5 [cytosol]: symbol S_162; initial 0; levels 0-1
- BCL3 [cytosol]: symbol S_163; initial 0; levels 0-1. Uniprot ID: P20749
- TLR3_TICAM1_TICAM2_TBK1 [cytosol]: symbol S_164; initial 0; levels 0-1. Uniprot ID: O15455 Uniprot ID: Q8IUC6 Uniprot ID: Q86XR7 Uniprot ID: Q9UHD2
- CASP7cytoplasm [cytosol]: symbol S_165; initial 0; levels 0-1. Uniprot ID: P55210
- STAT1_STAT1_IRF9cytoplasm [cytosol]: symbol S_166; initial 0; levels 0-1
- PLSCR1gene [cytosol]: symbol S_167; initial 0; levels 0-1. Uniprot ID: O15162
- BCL2 [cytosol]: symbol S_168; initial 0; levels 0-1. B-Cell CLL/lymphoma 2 UniProt ID: P10415 Gene Name: BCL2 Gene ID: 596
- LPS [cytosol]: symbol S_169; initial 0; levels 0-1
- TNFRSF1A [cytosol]: symbol S_171; initial 0; levels 0-1. Uniprot ID: P19438
- TLR5_TLR5 [cytosol]: symbol S_172; initial 0; levels 0-1. Uniprot ID: O60602
- MDM2gene [cytosol]: symbol S_173; initial 0; levels 0-1. Uniprot ID: Q00987
- IRF3_IRF3cytoplasm [cytosol]: symbol S_174; initial 0; levels 0-1. Uniprot ID: Q14653
- HTRA2cytoplasm [cytosol]: symbol S_175; initial 0; levels 0-1. Uniprot ID: O43464
- CASP6cytoplasm [cytosol]: symbol S_176; initial 0; levels 0-1. Uniprot ID: P55212
- CYCSmytochondria [cytosol]: symbol S_177; initial 0; levels 0-1
- CASP4 [cytosol]: symbol S_179; initial 0; levels 0-1. Uniprot ID: P49662
- DNA_Fragmentation [cytosol]: symbol S_180; initial 0; levels 0-1
- HLA_Bgene [cytosol]: symbol S_181; initial 0; levels 0-1
- CASP3gene [cytosol]: symbol S_182; initial 0; levels 0-1
- GAS2 [cytosol]: symbol S_183; initial 0; levels 0-1. Uniprot ID: O43903
- ProCASP4 [cytosol]: symbol S_184; initial 0; levels 0-1
- IRF5_IRF7cytoplasm [cytosol]: symbol S_185; initial 0; levels 0-1. Uniprot ID: Q13568 Uniprot ID: Q92985
- MAP3K14 [cytosol]: symbol S_186; initial 0; levels 0-1. Uniprot ID: Q99558
- IRF1_IRF1cytoplasm [cytosol]: symbol S_187; initial 0; levels 0-1. Uniprot ID: P10914
- NFKBIA_RELAp65_NFKB1p50 [cytosol]: symbol S_188; initial 0; levels 0-1. Uniprot ID: P25963 Uniprot ID: Q04206 Uniprot ID: P19838
- cLMNA [cytosol]: symbol S_189; initial 0; levels 0-1
- NFKB2p100_RELB_Ub [cytosol]: symbol S_190; initial 0; levels 0-1
- PRKRAgene [cytosol]: symbol S_191; initial 0; levels 0-1. Uniport ID: O75569
- JAK1 [cytosol]: symbol S_192; initial 0; levels 0-1. Janus kinase 1
- ProCASP1 [cytosol]: symbol S_193; initial 0; levels 0-1
- Diacyl_Lipopeptides [cytosol]: symbol S_194; initial 0; levels 0-1. Uniprot ID: Q14185
- FASLG_FAS [cytosol]: symbol S_195; initial 0; levels 0-1. Uniprot ID: P48023 Uniprot ID: P25445
- NFKBIA [cytosol]: symbol S_196; initial 0; levels 0-1. Uniprot ID: P25963
- CASP2 [cytosol]: symbol S_197; initial 0; levels 0-1. Uniprot ID: P42575
- BCL2L1_BAD [cytosol]: symbol S_198; initial 0; levels 0-1. Uniprot ID: Q07817 Uniprot ID: Q92934
- EIF2S1 [cytosol]: symbol S_200; initial 0; levels 0-1. Uniprot ID: P05198
- TRAF3 [cytosol]: symbol S_201; initial 0; levels 0-1. Uniprot ID: Q13114
- ILIB_IL1R1_MYD88_IRAK1_IRAK4 [cytosol]: symbol S_202; initial 0; levels 0-1
- CKII [cytosol]: symbol S_203; initial 0; levels 0-1. Uniprot ID: P19784
- FASLGgene [cytosol]: symbol S_204; initial 0; levels 0-1. Uniprot ID: P48023
- STAT1_STAT1cytoplasm [cytosol]: symbol S_205; initial 0; levels 0-1
- MAP3K7 [cytosol]: symbol S_206; initial 0; levels 0-1. Uniprot ID: Q99759 null null null
- PKA [cytosol]: symbol S_207; initial 0; levels 0-1
- TRAF1gene [cytosol]: symbol S_208; initial 0; levels 0-1. Uniport iD: Q13077
- BAX [cytosol]: symbol S_209; initial 0; levels 0-1. BAX represents BAX (or BAK) activation by insertion into the outer membrane of mitochondria and oligomerization [1]. BCL2-associated X protein [
- IRF3_IRF5cytoplasm [cytosol]: symbol S_210; initial 0; levels 0-1. Uniprot ID: Q14653 Uniprot ID: Q13568
- ILIB_IL1R1_MYD88_IRAK1_IRAK4_TRAF6 [cytosol]: symbol S_211; initial 0; levels 0-1
- SOCS3 [cytosol]: symbol S_212; initial 0; levels 0-1. Suppressor of cytokine signaling 3 Uniprot ID: O14543 Gene Name: SOCS3
- IKBKG_CHUK_IKBKB [cytosol]: symbol S_213; initial 0; levels 0-1
- CYCScytoplasm [cytosol]: symbol S_214; initial 0; levels 0-1. Uniprot ID: P99999
- BCL2L1mitochondria [cytosol]: symbol S_216; initial 0; levels 0-1. Uniprot ID: Q07817
- PARP [cytosol]: symbol S_217; initial 0; levels 0-1. Uniprot ID: Q53GL7 Uniprot ID: Q2NL67 Uniprot ID: Q8N3A8 Uniprot ID: P09874 Uniprot ID: Q9UKK3
- PTPN2 [cytosol]: symbol S_218; initial 0; levels 0-1. Uniprot ID: P17706
- PDCD8_HSPA1A [cytosol]: symbol S_219; initial 0; levels 0-1. Uniprot ID: O95831 Uniprot ID: P08107
- NFKB2p100_NFKB2p100cytoplasm [cytosol]: symbol S_220; initial 0; levels 0-1. Uniprot ID: Q00653
- ProCASP8 [cytosol]: symbol S_221; initial 0; levels 0-1
- BCL2L1gene [cytosol]: symbol S_222; initial 0; levels 0-1. Uniprot ID: Q07817
- FAF1 [cytosol]: symbol S_223; initial 0; levels 0-1. Uniprot ID: Q9UNN5
- FASLG_FAS_FADD_FAF1_DAXX [cytosol]: symbol S_224; initial 0; levels 0-1. Uniprot ID: P48023 Uniprot ID: P25445 Uniprot ID: Q13158 Uniprot ID: Q9UNN5 Uniprot ID: Q9UER7
- IRF1cytoplasm [cytosol]: symbol S_225; initial 0; levels 0-1. Uniprot ID: P10914
- IRF3_IRF7cytoplasm [cytosol]: symbol S_226; initial 0; levels 0-1. Uniprot ID: Q14653 Uniprot ID: Q92985
- cGAS2 [cytosol]: symbol S_227; initial 0; levels 0-1
- EIF2AK2cytoplasm [cytosol]: symbol S_228; initial 0; levels 0-1. Uniprot ID: P19525
- NFKB2p100_NFKB2p100_Ub [cytosol]: symbol S_229; initial 0; levels 0-1
- DNA [cytosol]: symbol S_230; initial 0; levels 0-1. Deoxyribonucleic acid
- TLR9_MYD88_IRAK1_IRAK4_TRAF6 [cytosol]: symbol S_231; initial 0; levels 0-1. Uniprot ID: Q9NR96 Uniprot ID: Q99836 Uniprot ID: P51617 Uniprot ID: Q9NWZ3 Uniprot ID: Q9Y4K3
- IL1R1 [cytosol]: symbol S_233; initial 0; levels 0-1. Uniprot ID: P14778
- Fragmented_DNAcytoplasm [cytosol]: symbol S_234; initial 0; levels 0-1
- SPI1 [cytosol]: symbol S_235; initial 0; levels 0-1. Uniport ID: P17947
- ProCASP2 [cytosol]: symbol S_236; initial 0; levels 0-1
- IRF7 [cytosol]: symbol S_238; initial 0; levels 0-1. Uniprot ID: Q92985
- IFNB1_IFNB1 [cytosol]: symbol S_239; initial 0; levels 0-1. Uniprot ID: P01574
- ENDOGnucleus [cytosol]: symbol S_240; initial 0; levels 0-1. Uniprot ID: Q14249
- STAT1_STAT1_IRF9nucleus [cytosol]: symbol S_241; initial 0; levels 0-1
- IRF5_IRF5nucleus [cytosol]: symbol S_242; initial 0; levels 0-1. Uniprot ID: Q13568
- TNF_TNFRSF1A [cytosol]: symbol S_243; initial 0; levels 0-1
- IER3gene [cytosol]: symbol S_244; initial 0; levels 0-1. Uniprot ID: P46695
- PDCD8cytoplasm [cytosol]: symbol S_245; initial 0; levels 0-1. Uniport ID: O95831
- PRKCD [cytosol]: symbol S_246; initial 0; levels 0-1
- TLR2 [cytosol]: symbol S_247; initial 0; levels 0-1. Uniport ID: O60603
- FADD [cytosol]: symbol S_248; initial 0; levels 0-1. Fas (TNFRSF6)-associated via death domain [Homo sapiens(human)] Uniprot ID: Q13158
- TLR1_TLR2 [cytosol]: symbol S_249; initial 0; levels 0-1
- TLR2_TLR6_TOLLIP_MYD88_IRAK1_IRAK4 [cytosol]: symbol S_250; initial 0; levels 0-1. Uniprot ID: O60603 Uniprot ID: Q9Y2C9 Uniprot ID: Q9H0E2 Uniprot ID: Q99836 Uniprot ID: O43187 Uniprot ID: P51617 Uniprot ID: Q9NWZ3
- IRF7_IRF7cytoplasm [cytosol]: symbol S_251; initial 0; levels 0-1
- TLR1_TLR2_TIRAP_MYD88_IRAK2_IRAK1_IRAK4_TRAF6 [cytosol]: symbol S_252; initial 0; levels 0-1
- DAXX [cytosol]: symbol S_253; initial 0; levels 0-1. Uniprot ID: Q9UER7
- MAP3K7IP1_MAP3K7IP2_MAP3K7 [cytosol]: symbol S_254; initial 0; levels 0-1. Uniprot ID: Q15750 Uniprot ID: Q9NYJ8 Uniprot ID: O43318
- IKBKE [cytosol]: symbol S_255; initial 0; levels 0-1. Uniprot ID: Q14164
- CXCL11gene [cytosol]: symbol S_256; initial 0; levels 0-1. Uniprot ID: O14625
- TLR3_TICAM1_TICAM2_RIPK1 [cytosol]: symbol S_258; initial 0; levels 0-1. Uniprot ID: O15455 Uniprot ID: Q8IUC6 Uniprot ID: Q86XR7 Uniprot ID: Q13546
- TLR9_MYD88_IRAK1_IRAK4 [cytosol]: symbol S_259; initial 0; levels 0-1. Uniprot ID: Q9NR96 Uniprot ID: Q99836 Uniprot ID: P51617 Uniprot ID: Q9NWZ3
- EP300 [cytosol]: symbol S_260; initial 0; levels 0-1. Uniprot ID: Q09472
- CHUK_CHUK [cytosol]: symbol S_261; initial 0; levels 0-1
- RIPK3 [cytosol]: symbol S_262; initial 0; levels 0-1. Uniport ID: Q9Y572
- TAP1gene [cytosol]: symbol S_263; initial 0; levels 0-1. Uniprot ID: Q03518
- TNFSF10_TNFRSF10A_FADD [cytosol]: symbol S_264; initial 0; levels 0-1
- SOD2gene [cytosol]: symbol S_265; initial 0; levels 0-1. Uniport ID: P04179
- STAT1_STAT1nucleus_p1 [cytosol]: symbol S_266; initial 0; levels 0-1
- PDCD8nucleus [cytosol]: symbol S_267; initial 0; levels 0-1. Uniport ID: O95831
- ProCASP6 [cytosol]: symbol S_268; initial 0; levels 0-1
- CD40_CD40LG [cytosol]: symbol S_269; initial 0; levels 0-1. Uniprot ID: P25942 Uniprot ID: P29965
- Flagellin [cytosol]: symbol S_270; initial 0; levels 0-1
- CASP10 [cytosol]: symbol S_271; initial 0; levels 0-1. Uniprot ID: Q92851
- GBP1gene [cytosol]: symbol S_272; initial 0; levels 0-1. Uniprot ID: P32455
- ssRNA [cytosol]: symbol S_273; initial 0; levels 0-1
- NFKB2p100_RELBcytoplasm [cytosol]: symbol S_274; initial 0; levels 0-1. Uniprot ID: Q00653 Uniprot ID: Q01201
- CCL5gene [cytosol]: symbol S_275; initial 0; levels 0-1. Uniprot ID: P13501
- NFKB1_p50 [cytosol]: symbol S_276; initial 0; levels 0-1
- PMAIPgene [cytosol]: symbol S_279; initial 0; levels 0-1. Uniprot ID: Q13794
- TLR7_MYD88_IRAK1_IRAK4 [cytosol]: symbol S_280; initial 0; levels 0-1. Uniprot ID: Q9NYK1 Uniprot ID: Q99836 Uniprot ID: P51617 Uniprot ID: Q9NWZ3
- HTRA2mitochondria [cytosol]: symbol S_281; initial 0; levels 0-1. Uniprot ID: O43464